Organism: Pseudomonas aeruginosa PAO1
Source: PAMDB

## Proteins
Thiamine-monophosphate kinase (thiL, PA4051)

## Metabolites
ATP; ADP; Hydrogen ion; diphosphate; Carbon dioxide; 2-Methyl-4-amino-5-hydroxymethylpyrimidine diphosphate; thiamin phosphate; thiamin diphosphate; 2-((2R,5Z)-2-Carboxy-4-methylthiazol-5(2H)-ylidene)ethyl phosphate

Pathway: thiamin diphosphate biosynthesis I (PWY-6894)